Rpl36: innate immunity interactions
Curated in InnateDB. Organism: Mus musculus.

Eed interacts with Rpl36 (physical association). coimmunoprecipitation, stem cell, embryo, PMID 24457600; affinity chromatography technology, PMID 24457600